Reaction: (S)-4-amino-5-oxopentanoate (MNXM1453) + GLT-tRNAs (MNXM525924) + NADP(+) (MNXM5) = NADPH (MNXM738702)
Not balanced or not checked.

The same reaction in each source database:
- ModelSEED: NADP + L-Glutamate1-semialdehyde + GLT-tRNAs = NADPH + H+

Names: glutamyl-tRNA reductase
EC numbers: 1.2.1.70 (glutamyl-tRNA reductase)
Source identifiers: ModelSEED rxn47856
MetaNetX MNXR187675
